Organism: Homo sapiens

Ligands in cell-cell communication lists:
1. CXCL1 (melanoma growth stimulating activity, alpha / GRO-a): listed by Kirouac 2010

Receptor: IL8RB (CXCR2)